Organism: Homo sapiens
EC: 1.14.99.3

Function:
Heme oxygenase cleaves the heme ring at the alpha methene bridge to form biliverdin. Biliverdin is subsequently converted to bilirubin by biliverdin reductase. Under physiological conditions, the activity of heme oxygenase is highest in the spleen, where senescent erythrocytes are sequestrated and destroyed.

Reactions catalysed:
Heme + 3 AH2 + 3 Oxygen => Biliverdin + Fe2+ + Carbon monoxide + 3 A  + 3 Water
Heme => Biliverdin

Enzyme or complex: Heme oxygenase 1 (HMOX1, UniProt P09601)